VPS51 (SGD:S000001728)
GO-CAM causal activity model. Organism: Saccharomyces cerevisiae S288C.

Annotated activities:
- VPS51 acts in positive regulation of macroautophagy [PMID 12446664]
- VPS51 acts in vesicle organization [PMID 12446664]
- VPS51 acts in intracellular sphingolipid homeostasis [PMID 26357016]
- VPS51 acts in budding cell apical bud growth [PMID 11957109]
- VPS51 acts in protein targeting to vacuole [PMID 12134085]
- VPS51 acts in regulation of cell size [PMID 12089449]
- VPS51 acts in retrograde transport, endosome to Golgi [PMID 12686613]
- VPS51 has protein binding; input TLG1 [PMID 12377769]
Other statements:
- VPS51 (located in Golgi apparatus) [PMID 12377769]
- VPS51 (located in cytosol) [PMID 26928762]
- VPS51 (part of GARP complex) [PMID 12446664]